Caption: Feedback loop of the alternative pathway. Following the attachment of C3b to its target, a feedback loop can be engaged via interactions with the two proteases, factor B (FB) and factor D (FD), to form the AP C3 convertase. The binding of properdin (P) stabilizes the complex (i.e., its half-life is increased from 30–40 s to 3–4 min). Within a few minutes, more than one million C3bs can be generated and bound to a single bacterium
Paper: Complement regulator CD46: genetic variants and disease associations. M. Kathryn Liszewski, et al. Hum Genomics. 2015;9(1):7. PMC4469999, F3
Pathway figure: Feedback loop of the alternative pathway
